SPAG8: pathway-derived functional interactions
Reactome functional interaction network. Organism: Homo sapiens.

- SPAG8 is acted on by [expression control] GABPA.